Operon: psdR to psdB operon
Species: Bacillus subtilis 168
Database: SubtiWiki

Genes in order:
1. psdR (BSU_34720): two-component response regulator (OmpR family)
2. psdS (BSU_34710): two-component sensor kinase
3. psdA (BSU_34700): ABC transporter (ATP-binding protein)
4. psdB (BSU_34690): ABC transporter (permease)

Activated by: psdR
Sigma factor: sigA
